# light-harvesting complex II chlorophyll a/b binding protein 3
KEGG ortholog K08914
Symbol: LHCB3

Pathways:
- Photosynthesis - antenna proteins (map00196)
- Metabolic pathways (map01100)

Functional classification:
- KEGG Orthology (KO) > Brite Hierarchies > Protein families: metabolism > Photosynthesis proteins
- Photosynthesis proteins > Antenna proteins > Light-harvesting chlorophyll-protein complex (LHC) - Plant, Green alga [OT] > LHCII

Genes in model organisms:
- Arabidopsis thaliana (thale cress): LHCB3
- Oryza sativa japonica (Japanese rice): 4343604

References:
- Jackowski G et al. Identification of Lhcb1/Lhcb2/Lhcb3 heterotrimers of the main light-harvesting chlorophyll a/b-protein complex of Photosystem II (LHC II). Biochim Biophys Acta 1504:340-5 (2001) PMID:11245797
